Possible Homo sapiens genes, matched automatically to the figure's text: GRIN3A, GRIN1, BRD2, GRIN2A, GRIN3B, FGFR3, GRIN2C, GRIN2B, GRIN2D

Caption: Summary diagram. Possible involvement of acetylcholine (ACh)-nicotinic acetylcholine receptors (nAChRs) signaling pathway in regulating the excitability of AVPNs. ACh released from passing fibers or from AVPNs could reach perisynaptic nAChRs (a7 homologous, α7β2, and/or α4β2 heterologous pentameric channels) causing activation of the cells, or it could activate α7 homomeric receptor expressed by axon terminals innervating AVPNs and facilitate glutamate release and further augment cholinergic outflow to the airways. Nicotine and nicotine-like substances use the same receptors to influence activity of AVPNs.
Paper: Airway-related vagal preganglionic neurons express multiple nicotinic acetylcholine receptor subunits. Ozra Dehkordi, et al. Auton Neurosci. ;128(1-2):53-63. PMC1828904, F6
Pathway figure: Summary diagram
